Pathway: S-adenosylmethioninamine biosynthesis
Organism: Escherichia coli O157:H7

Class: Amine and polyamine biosynthesis

Sub-pathway: S-adenosylmethioninamine from S-adenosyl-L-methionine
Step 1 of 1: S-adenosylmethionine decarboxylase proenzyme, gene speD (Z0130), UniProt P0A7F7, EC 4.1.1.50
  S-adenosyl-L-methionine + H(+) = S-adenosyl 3-(methylsulfanyl)propylamine + CO2 [RHEA:15981]
  Cofactors: pyruvate
  Evidence for the pathway: by sequence model
